Relations of Homo sapiens NHERF1 in Comparative Toxicogenomics Database, through Pathway Commons
Gene-to-gene relations here were derived automatically, often by joining two papers through a shared chemical. They need not mean that one gene acts on the other.

NHERF1 has its expression controlled by EGF [PMID 24758408]; ESR2 [PMID 20404318, 20884965]; FGF2 [PMID 37664457]; TGFB1 [PMID 30165855].
NHERF1 has its state changed by OGA; SLC22A3 [PMID 12621035, 17920670].
NHERF1 is affected by 14-Deoxy-11,12-didehydroandrographolide [PMID 22101062]; 17alpha-ethynylestradiol [PMID 15834898, 17942748, 18936297]; 17beta-estradiol [PMID 15289156, 20404318, 23019147, 24758408, 30165855, 31614463]; 2,2',4,4'-Tetrabromodiphenyl ether [PMID 31675489]; 2,4,6-tribromophenol [PMID 31675489]; 2,4-dibromophenyl 2,4,6-tribromophenyl ether [PMID 31675489]; 2-methylcholine [PMID 21179406]; 3,3',5,5'-tetrabromobisphenol A [PMID 31675489]; Aflatoxin B2 alpha [PMID 30157460]; Arsenic [PMID 18414638]; Arsenic Trioxide [PMID 25419056]; Copper [PMID 20931265]; Enterolactone [PMID 19167446]; FR900359 [PMID 37730182]; N(alpha)-methyl-L-tryptophan [PMID 31054353]; S-(1,2-dichlorovinyl)-L-cysteine [PMID 35811015]; Salmeterol xinafoate [PMID 12621035]; acrolein [PMID 32699268, 32845096]; all-trans-retinoic acid [PMID 15498508]; alpha-pinene [PMID 32699268]; benzo[a]pyrene [PMID 30157460]; benzo[e]pyrene [PMID 30157460]; bisphenol A [PMID 30903817, 31675489, 37567409]; caffeine [PMID 35688186]; cisplatin [PMID 27392435].
NHERF1 is affected by copper(II) sulfate [PMID 19549813]; coumarin [PMID 35688186]; coumestrol [PMID 19167446]; crocidolite asbestos [PMID 29523930]; cyclosporin A [PMID 20106945, 24907557, 25562108]; cytarabine [PMID 21198554]; decabromodiphenyl ether [PMID 31675489]; dioxygen [PMID 25536518]; diuron [PMID 35967413]; doxorubicin [PMID 29803840]; enzyme inhibitor [PMID 23301498]; genistein [PMID 15289156, 20884965, 23019147]; hydrogen peroxide [PMID 20044591]; ivermectin [PMID 32959892]; lipopolysaccharide [PMID 35811015]; methapyrilene [PMID 30157460]; methylmercury chloride [PMID 23179753]; nickel atom [PMID 23195993]; ozone [PMID 32699268, 32845096]; potassium dichromate [PMID 23718831]; progesterone [PMID 18037150]; quercetin [PMID 21632981]; raloxifene hydrochloride [PMID 14699072]; ribonucleotide; tamibarotene [PMID 15498508].
NHERF1 is affected by temozolomide [PMID 31758290]; thiosemicarbazone [PMID 20931265]; titanium dioxide [PMID 30910687]; triclosan [PMID 30510588]; tungsten molecular entity [PMID 28666766]; urethane [PMID 28818685]; valproic acid [PMID 23179753, 23527032, 28001369, 37505509]; volatile organic compound [PMID 32699268].
NHERF1 is in a complex with CFTR [PMID 12502786, 16129695].